Automatic matches of the figure's words to Homo sapiens gene names (unchecked): NOC2L, BCL2A1, TBX5, FBXW11, BCL2, MCL1, BCL2L2, BAK1, LINC02702, CASP1, CASP2, CASP4, CASP5, CASP6, CASP8, CASP9, CASP10, CASP12, CASP14, CASP3, CASP7, TP53, TP63, TP73

Caption: Schematic representation of mitochondrial and caspase cascade‐mediated tumor cell death in cancer photodynamic therapy. After the administration of the photosensitizer, the photosensitizer will preferentially co‐localize within various organelles of the cell. When irradiated at a specified wavelength, the administered photosensitizer will move from its ground state to the excited state. The interactions of the excited state of the photosensitizer with molecular oxygen via the Type II pathway will lead to the generation of cytotoxic singlet oxygen (1O2) molecules. Increased levels of 1O2 during PDT may lead to the activation of caspase‐mediated cancer cell death. Additionally, increased levels of 1O2 may alternatively lead to the expression of transformation‐related protein 53 (p53), which in turn prevents the formation of tumor cells by blocking the activities of anti‐apoptotic proteins (Bcl‐w, Bcl‐2, Bfl‐1, and Mcl‐1), thus promoting the initiation of apoptotic activities
Paper: Emerging Advances in Nanomedicine for Targeted Cancer Photoimmunotherapy and Photo‐Immunometabolic Therapy. Alexander Chota, et al. Wiley Interdiscip Rev Nanomed Nanobiotechnol. 2025 Dec 09;17(6). PMC12687716, F1
Pathway figure: Mitochondrial and caspase cascade‐mediated tumor cell death in cancer photodynamic therapy
